D-ribose degradation in Rubrobacter xylanophilus (strain DSM 9941 / JCM 11954 / NBRC 16129 / PRD-1)

Class: Carbohydrate metabolism

Sub-pathway: D-ribose 5-phosphate from beta-D-ribopyranose
Step 1 of 2: D-ribose pyranase 1, gene rbsD1 (Rxyl_0950), UniProt Q1AXG1, EC 5.4.99.62
  beta-D-ribopyranose = beta-D-ribofuranose [RHEA:25432]
  Location: Cytoplasm
  Evidence for the pathway: by sequence model
Step 1 of 2: D-ribose pyranase 2, gene rbsD2 (Rxyl_1892), UniProt Q1AUT6, EC 5.4.99.62
  beta-D-ribopyranose = beta-D-ribofuranose [RHEA:25432]
  Location: Cytoplasm
  Evidence for the pathway: by sequence model
